aspirin triggered resolvin E biosynthesis (MetaCyc pathway; reactions matched in BKMS-react)

- phospholipase A2 (EC 3.1.1.4) [Homo sapiens ABHD3, PLA2G1B, PLA2G4A, PLA2G4B, PLA2G4C, PLA2G4D, PLA2G4E, PLA2G4F, PLA2G3, PLA2G5, PLA2G2A, PLA2G2D; Mus musculus Abhd3, Pla2g1b, Pla2g4a, Pla2g4b, Pla2g4c, Pla2g4d, Pla2g4e, Pla2g4f, Pla2g3, Pla2g5, Pla2g2a, Pla2g2c; Saccharomyces cerevisiae S288C LPL1; Escherichia coli K-12 pldA; Arabidopsis thaliana PLA2-ALPHA, PLA2-BETA, PLA2-GAMMA, PLA2-DELTA]: [glycerolipid]-(5Z,8Z,11Z,14Z,17Z)-icosapentaenoate + H2O = (5Z,8Z,11Z,14Z,17Z)-icosapentaenoate + glycerolipid + H+
   note: natural substrates
   ids: MetaCyc RXN-16139
-  (EC 1.14.99): (5Z,8Z,11Z,14Z,17Z)-icosapentaenoate + dioxygen + reduced two electron carrier = 18(R)-HEPE + H2O + oxidized electron carrier
   note: natural substrates, generic
   ids: MetaCyc RXN66-494
- arachidonate 5-lipoxygenase (EC 1.13.11.34) [Homo sapiens ALOX5; Mus musculus Alox5]: 18(R)-HEPE + dioxygen = (5S,18R)-18-hydroxy-5-hydroperoxyicosapentaenoate
   note: natural substrates
   ids: MetaCyc RXN66-495
- no enzyme assigned: (5S,18R)-18-hydroxy-5-hydroperoxyicosapentaenoate + reduced two electron carrier = resolvin E2 + H2O + oxidized electron carrier
   note: natural substrates, generic
   ids: MetaCyc RXN66-547
- arachidonate 5-lipoxygenase (EC 1.13.11.34) [Homo sapiens ALOX5; Mus musculus Alox5]: (5S,18R)-18-hydroxy-5-hydroperoxyicosapentaenoate = (7E,9E,11Z,14Z,18R,16E)-(5S,6S)-5,6-epoxyicosa-15-hydroxy-7,9,11,14,18-pentaenoate + H2O
   note: natural substrates
   ids: MetaCyc RXN-20582
- leukotriene-A4 hydrolase (EC 3.3.2.6) [Homo sapiens LTA4H; Mus musculus Lta4h]: (7E,9E,11Z,14Z,18R,16E)-(5S,6S)-5,6-epoxyicosa-15-hydroxy-7,9,11,14,18-pentaenoate + H2O = resolvin E1
   note: natural substrates
   ids: MetaCyc RXN66-496
Gene names in square brackets are Swiss-Prot proteins with that EC number.